Farnesyl diphosphate biosynthesis in Cannabis sativa (Hemp) (Marijuana)

Class: Isoprenoid biosynthesis

Sub-pathway: farnesyl diphosphate from geranyl diphosphate and isopentenyl diphosphate
Step 1 of 1: Farnesyl pyrophosphate synthase 1, gene FPPS1, UniProt A0A7J6HWR9, EC 2.5.1.10, 2.5.1.1
  isopentenyl diphosphate + dimethylallyl diphosphate => (2E)-geranyl diphosphate + diphosphate [RHEA:22408]
  isopentenyl diphosphate + (2E)-geranyl diphosphate => (2E,6E)-farnesyl diphosphate + diphosphate [RHEA:19361]
  Cofactors: Mg(2+)
  Location: Cytoplasm. Nucleus
  Function: Catalyzes the sequential condensation of isopentenyl pyrophosphate with the allylic pyrophosphates, dimethylallyl pyrophosphate, and then with the resultant geranylpyrophosphate to the ultimate product farnesyl pyrophosphate.
  Evidence for the pathway: by similarity
Step 1 of 1: Farnesyl pyrophosphate synthase 2, gene FPPS2, UniProt A0A1V0QSH7, EC 2.5.1.10, 2.5.1.1
  isopentenyl diphosphate + dimethylallyl diphosphate => (2E)-geranyl diphosphate + diphosphate [RHEA:22408]
  isopentenyl diphosphate + (2E)-geranyl diphosphate => (2E,6E)-farnesyl diphosphate + diphosphate [RHEA:19361]
  Cofactors: Mg(2+)
  Location: Cytoplasm. Nucleus
  Function: Catalyzes the sequential condensation of isopentenyl pyrophosphate with the allylic pyrophosphates, dimethylallyl pyrophosphate, and then with the resultant geranylpyrophosphate to the ultimate product farnesyl pyrophosphate.
  Evidence for the pathway: by similarity
